Pathway figure: Schematic hypothesis of cytoprotective effect of BDB against UVB-exposed HaCaT cells via Nrf2-GSH signaling pathway
Paper: 3-Bromo-4,5-dihydroxybenzaldehyde Enhances the Level of Reduced Glutathione via the Nrf2-Mediated Pathway in Human Keratinocytes. Ki Cheon Kim, et al. Mar Drugs. 2017 Sep;15(9):291. PMC5618430, F6
Candidate Homo sapiens genes, from OCR of the figure and alias matching: ROR2, EPHB2, MAPK1, MAPK3, AKT1, AKT2, AKT3, KEAP1, GABPA, NFE2L2, GSS, PRNP
